Reaction: sulfoacetate (MNXM1949) [side 1] = sulfoacetate (MNXM1949) [side 2]
Mass and charge balanced. Transport between compartments.
Compounds:
- sulfoacetate (MNXM1949; chebi:58824), C2H2O5S, charge -2, SMILES O=C([O-])CS(=O)(=O)[O-]

The same reaction in each source database:
- BiGG: Sulfoacetate C2H2O5S [model boundary] = Sulfoacetate C2H2O5S [extracellular]
- BiGG: Sulfoacetate [model boundary] = Sulfoacetate [extracellular]
- BiGG: Sulfoacetate [periplasm] = Sulfoacetate [extracellular]
- ModelSEED: Sulfoacetate [inside] = Sulfoacetate [outside]
- VMH: sulfoacetate [extracellular] => sulfoacetate [periplasm]

Names: Sulfoacetate exchange; Sulfoaceate transport via diffusion (extracellular to periplasm); sulfoaceate transport via diffusion (extracellular to periplasm); SULFACtex; sulfoaceate transport via diffusion

Source identifiers: BiGG EX_sula_e, BiGG EX_sulfac_e, BiGG SULFACtex, ModelSEED rxn09278, VMH SULFACtex
MetaNetX MNXR104646
